Functional effects of rosmarinic acid on gut health and epigenetic regulation in antibiotic-free poultry diets
Functional effects of rosmarinic acid on gut health and epigenetic regulation in antibiotic-free poultry diets. Mohamed E. Abd El-Hack, et al. Poult Sci. 2026 Aug;105(8). PMC13193781, F3

Biosynthesis pathway of rosmarinic acid
